Pathway figure: BAG3 in dilated cardiomyopathy and its association with Charcot-Marie-Tooth disease type 2
Paper: The role of BAG3 in dilated cardiomyopathy and its association with Charcot-Marie-Tooth disease type 2. Nitya Yerabandi, et al. Acta Myol. 2022 Jun;41(2):59-75. PMC9237749, F5

Caption: p62 overexpression protects the proteasome stability of a cell by increasing the number of ubiquitinated protein aggregates that are sent to the autophagy lysosomal pathway. A deficiency in UPS decreases the number of ubiquitinated proteins degraded by UPS, leading to increased p62 expression and phosphorylation on S405 and S409. Upon UPS inhibition, the levels of Nrf2 increases, inducing p62 overexpression. The greater concentration of p62 better enables it to compete with Nrf2 for Kea1, forming p62-Keap1 complexes, which assist with the formation of ubiquitinated protein aggregates for degradation by autophagy. HDAC6 is critical in the autophagy lysosomal pathway, but its synthesis is directly inhibited by UPS inhibition and p62 overexpression. However, p62 overexpression can be inhibited by an increase in autophagy. Therefore, the ratio of p62 to HDAC6 is essential for cellular stability (reproduced from the open source, from Liu et al., 2016, mod.) .
